carvone
Electrophorus electricus, Comparative Toxicogenomics Database, MeSH C006923

Carvone results in decreased activity of protein:
- ACHE (PMID 25636489)
